Curated chemical-gene interactions, Comparative Toxicogenomics Database
Organism: Alligator mississippiensis

Interactions in context:
- the compound inhibits the reaction [Estradiol binds to ESR1 protein] (PMID 9118873)

Compound: Endosulfan (MeSH D004726)
